degradacion his-3 in Piscirickettsia salmonis
Subsystem of Fuentealb2016 - Genome-scale metabolic reconstruction (iPF215) of Piscirickettsia salmonis LF-89 (BioModels MODEL1610250000), a genome-scale metabolic model of Piscirickettsia salmonis. It holds 1 reaction and 2 genes.

1. 4-imidazolone-5-propanoate amidohydrolase (rxn01642_c0), EC 3.5.2.7
   4-Imidazolone-5-propanoate + H2O (cpd00001_c0_c) → N-Formimino-L-glutamate  (cytoplasm)
   Genes: 0000000.0.peg.820 and 0000000.0.peg.821

Genes: 0000000.0.peg.820, 0000000.0.peg.821